MNXR197081: reaction in the MetaNetX namespace

Reaction: bellidin (MNXM13834) + an oxidized flavin (MNXM729100) + H2O (WATER) = a reduced flavin (MNXM728238) + O2 (MNXM735438) + 1,3,5-trihydroxyxanthone (MNXM7964)
Not balanced or not checked.
Compounds:
- bellidin (MNXM13834; chebi:65480), C13H8O6, charge 0, SMILES O=C1C2=C(C=C(O)C=C2O)OC2=C1C(O)=CC=C2O
- an oxidized flavin (MNXM729100; chebi:60531), C12H8N4O2*, charge -1, SMILES [*]N1C2=CC(C)=C(C)C=C2N=C2C(=O)[N-]C(=O)N=C21
- H2O (WATER; mnx:WATER), H2O, charge 0, SMILES [H]O[H]
- a reduced flavin (MNXM728238; chebi:62787), C12H11N4O2*, charge 0, SMILES [*]N1C2=CC(C)=C(C)C=C2NC2=C1NC(=O)NC2=O
- O2 (MNXM735438; chebi:15379), O2, charge 0, SMILES O=O
- 1,3,5-trihydroxyxanthone (MNXM7964; chebi:514), C13H8O5, charge 0, SMILES O=C1C2=CC=CC(O)=C2OC2=C1C(O)=CC(O)=C2
EC numbers: 1.14.14

The same reaction in each source database:
- MetaCyc RXN-7486: 1,3,5-trihydroxyxanthone + a reduced [NADPH-hemoprotein reductase] + dioxygen => 1,3,5,8-tetrahydroxyxanthone + an oxidized [NADPH-hemoprotein reductase] + H2O
